Organism: Homo sapiens
Source: CORUM
Cell line: HEK-293 cells
Purification: coimmunoprecipitation
Reference: PMID 11854302

Subunits (2):
- HTR1B (5-hydroxytryptamine receptor 1B): 5-hydroxytryptamine receptor 1B
- HTR1D (5-hydroxytryptamine receptor 1D): 5-hydroxytryptamine receptor 1D

Complex: HTR1B-HTR1D complex
Functions: G protein-coupled receptor signaling pathway; serotonin receptor signaling pathway
